Organism: Homo sapiens
Source: CollecTRI2
Regulator class: DNA-binding transcription factor
Content: signed links from curated resources and from text mining of abstracts (ExTRI2); counts in brackets are statements of an increase or a decrease

Activated targets (16):
- ALG2 (ALG2 alpha-1,3/1,6-mannosyltransferase): ExTRI2; PMID 24563464
- TNFSF11 (TNF superfamily member 11): ExTRI2 (3 up, 0 down); PMID 22573816, 34901540, 37141171
- CD4 (CD4 molecule): ExTRI2; PMID 18257392
- SSR4 (signal sequence receptor subunit 4): ExTRI2; PMID 21390242
- S100A4 (S100 calcium binding protein A4): ExTRI2 (3 up, 0 down); PMID 10625627, 11504871
- CD69 (CD69 molecule): ExTRI2; PMID 18257392
- GATA3 (GATA binding protein 3): ExTRI2; PMID 35490426
- CTSK (cathepsin K): ExTRI2; PMID 21390242
- MAPK14 (mitogen-activated protein kinase 14): ExTRI2; PMID 21390242
- MMP9 (matrix metallopeptidase 9): ExTRI2; PMID 37963919
- NFATC1 (nuclear factor of activated T cells 1): ExTRI2; PMID 21390242
- IL4 (interleukin 4): ExTRI2 (2 up, 0 down); PMID 37479674, 35490426
- RBPJ (recombination signal binding protein for immunoglobulin kappa J region): ExTRI2; PMID 14999091
- JUN (Jun proto-oncogene, AP-1 transcription factor subunit): ExTRI2 (2 up, 0 down); PMID 21390242, 35490426
- IL2 (interleukin 2): ExTRI2, GEREDB (2 up, 0 down); PMID 14707112
- JUNB (JunB proto-oncogene, AP-1 transcription factor subunit): ExTRI2; PMID 35490426

Repressed targets (11):
- TRAF1 (TNF receptor associated factor 1): ExTRI2 (0 up, 2 down); PMID 21524353
- GDF2 (growth differentiation factor 2): ExTRI2; PMID 31996667
- TRAF2 (TNF receptor associated factor 2): ExTRI2 (0 up, 2 down); PMID 21524353
- VEGFA (vascular endothelial growth factor A): ExTRI2; PMID 31996667, 34887390
- GSK3B (glycogen synthase kinase 3 beta): ExTRI2; PMID 23945236
- GZMB (granzyme B): ExTRI2; PMID 37479674
- RUNX2 (RUNX family transcription factor 2): ExTRI2, GEREDB (0 up, 6 down); PMID 17966382, 16728642, 31996667, 18083927, 20451909, 24563464, 34887390
- TGFB1 (transforming growth factor beta 1): ExTRI2 (1 up, 1 down); PMID 20732416
- BMP1 (bone morphogenetic protein 1): ExTRI2; PMID 31996667
- PECAM1 (platelet and endothelial cell adhesion molecule 1): ExTRI2; PMID 29785024
- SLIT3 (slit guidance ligand 3): ExTRI2 (0 up, 2 down); PMID 29785024, 34901540, 37030497

Targets with no sign in the literature, given a positive sign by the database's default rules (2):
- EPHB2 (EPH receptor B2): ExTRI2; PMID 23945236
- TNF (tumor necrosis factor): GEREDB; PMID 12173742

Regulator: HIVEP3 (HIVEP zinc finger 3)
